Organism: Arabidopsis thaliana
Assembly: Homodimer

Components:
- PYL2 (Abscisic acid receptor PYL2, UniProt O80992), 2 copies

Ligands: (+)-abscisic acid; (-)-abscisic acid
PDB structures: 3nmp, 3nj1, 3kaz, 3kl1, 3nj0, 3kdi, 3kdh, 3nmh, 3kb0, 3ns2, 3nr4
Evidence: physical interaction evidence used in manual assertion (ECO:0000353); intact:EBI-15983712
References: PMID 23844015, PMID 21658606, PMID 29620349, PMID 20630864, PMID 22579247, PMID 20729860, PMID 20729862, PMID 19898420

Complex: PYL2 ABA receptor complex
Complex Portal accession: CPX-3562
Also called: PYL2 homodimer

Abscisic acid (ABA) receptor that inhibits group-A protein phosphatases type 2C (PP2Cs), e.g. HAB1 (Q9CAJ0), in the presence of ABA. Leads to phosphorylation and activation of SnRK2 kinases which in turn activate transcription factors that are required for ABA-mediated responses such as stomatal closure, germination inhibition and adaption to environmental stress.

Properties: Binds (+)-ABA and (-)-ABA with a higher affinity for (+)-ABA. The homodimer dissociates upon ABA-mediated interaction with PP2Cs forming a non-functional, trimeric ABA-PYR1-PP2C complex: An open ligand-binding pocket in one PYR1 subunit is flanked by a gate that closes in response to ABA by way of conformational changes in two highly conserved b-loops that serve as a gate and latch. ABA-induced closure of the gate creates a surface that enables the receptor to dock into and competitively inhibit the PP2C active site. A conserved tryptophan in the PP2C inserts directly between the gate and latch, which functions to further lock the receptor in a closed conformation. PYR1 and PYL1-3 are homodimers while all other PYLs (4-13) appear to exist as monomers only.

Gene Ontology: protein phosphatase inhibitor activity (GO:0004864); protein phosphatase inhibitor complex (GO:0062049); abscisic acid binding (GO:0010427); abscisic acid-activated signaling pathway (GO:0009738)